VSNL1 (visinin-like 1)
Signalling relations curated in SPIKE. Organism: Homo sapiens.

Interacts with: DTX2 (IP) [PMID 16189514, 16713569]; ATXN1 (IP) [PMID 16713569]; ACTB (IP) [PMID 16713569]; GFI1B (IP) [PMID 16713569]; CHRNA4 (IP) [PMID 16713569]; FAM131C (Y2H) [PMID 17145710]